Data on one enzyme class from the literature (BRENDA) (part 4 of 4)
Reaction: ATP + L-arginine + tRNAArg = AMP + diphosphate + L-arginyl-tRNAArg

Organism:
- and strain NP2, two enzyme forms; Escherichia coli [Yem 1973]

Enzyme: EC 6.1.1.19: arginine-tRNA ligase.
Names used:
- Arg-tRNA synthetase; Pyrococcus horikoshii [Konno 2009]
- Arginyl-tRNA synthetase; Oenococcus oeni, Canavalia ensiformis, Escherichia coli, Glycine max, Caenorhabditis elegans, Homo sapiens, Methanothermobacter thermautotrophicus, Saccharomyces cerevisiae, Caryedes brasiliensis, Rattus norvegicus, Plasmodium falciparum [Nehme 2006, Hogg 2008, Eichert 2009a, Eichert 2009b, Igloi 2009, Anderson 2009, Yang 2010, Godinic-Mikulcic 2011, Akahoshi 2011, Aldinger 2012, Leisinger 2013, Bi 2014, Kim 2014, Yang 2014, Xu 2015, Fu 2014a, Shen 2016, Fu 2014b, Jain 2016]
- arginyltRNA synthetase; Homo sapiens, Escherichia coli [Edvardson 2007, Zhou 2007, Zheng 2006, Airas 2006]
- ArgRS; Escherichia coli, Homo sapiens, Pyrococcus horikoshii, Methanothermobacter thermautotrophicus, Saccharomyces cerevisiae, Canavalia ensiformis, Glycine max, Caryedes brasiliensis, Rattus norvegicus [Zhou 2007, Zheng 2006, Airas 2006, Konno 2009, Yang 2010, Godinic-Mikulcic 2011, Akahoshi 2011, Aldinger 2012, Leisinger 2013, Bi 2014, Kim 2014, Yang 2014, Fu 2014a, Shen 2016, Fu 2014b]
- ArgS2; Oenococcus oeni [Nehme 2006]
- MtArgRS; Methanothermobacter thermautotrophicus [Godinic-Mikulcic 2011]
- RARS; Homo sapiens, Rattus norvegicus [Xu 2015, Shen 2016]
- RARS2; Homo sapiens [Edvardson 2007]
- RRS; Homo sapiens, Plasmodium falciparum [Fu 2014b, Jain 2016]

References:
[Yem 1973] Yem, D.W.; Williams, L.S. Evidence for the existence of two arginyl-transfer ribonucleic acid synthetase activities in Escherichia coli (1973), J. Bacteriol., 113, 891-894.
[Edvardson 2007] Edvardson, S.; Shaag, A.; Kolesnikova, O.; Gomori, J.M.; Tarassov, I.; Einbinder, T.; Saada, A.; Elpeleg, O. Deleterious mutation in the mitochondrial arginyl-transfer RNA synthetase gene is associated with pontocerebellar hypoplasia (2007), Am. J. Hum. Genet., 81, 857-862.
[Zhou 2007] Zhou, M.; Azzi, A.; Xia, X.; Wang, E.D.; Lin, S.X. Crystallization and preliminary X-ray diffraction analysis of E. coli arginyl-tRNA synthetase in complex form with a tRNAArg (2007), Amino Acids, 32, 479-482.
[Nehme 2006] Nehme, B.; Ganga, M.A.; Lonvaud-Funel, A. The arginine deiminase locus of Oenococcus oeni includes a putative arginyl-tRNA synthetase ArgS2 at its 3-end (2006), Appl. Microbiol. Biotechnol., 70, 590-597.
[Zheng 2006] Zheng, Y.G.; Wei, H.; Ling, C.; Xu, M.G.; Wang, E.D. Two forms of human cytoplasmic arginyl-tRNA synthetase produced from two translation initiations by a single mRNA (2006), Biochemistry, 45, 1338-1344.
[Airas 2006] Airas, R.K. Analysis of the kinetic mechanism of arginyl-tRNA synthetase (2006), Biochim. Biophys. Acta, 1764, 307-319.
[Hogg 2008] Hogg, J.; Schiefermayr, E.; Schiltz, E.; Igloi, G.L. Expression and properties of arginyl-tRNA synthetase from jack bean (Canavalia ensiformis) (2008), Protein Expr. Purif., 61, 163-167.
[Eichert 2009a] Eichert, A.; Schreiber, A.; Fuerste, J.P.; Perbandt, M.; Betzel, C.; Erdmann, V.A.; Foerster, C. Escherichia coli tRNA(Arg) acceptor-stem isoacceptors: comparative crystallization and preliminary X-ray diffraction analysis (2009), Acta Crystallogr. Sect. F, 65, 98-101.
[Eichert 2009b] Eichert, A.; Perbandt, M.; Oberthuer, D.; Schreiber, A.; Fuerste, J.P.; Betzel, C.; Erdmann, V.A.; Foerster, C. Crystal structure of the E. coli tRNA(Arg) aminoacyl stem isoacceptor RR-1660 at 2.0 A resolution (2009), Biochem. Biophys. Res. Commun., 385, 84-87.
[Igloi 2009] Igloi, G.L.; Schiefermayr, E. Amino acid discrimination by arginyl-tRNA synthetases as revealed by an examination of natural specificity variants (2009), FEBS J., 276, 1307-1318.
[Konno 2009] Konno, M.; Sumida, T.; Uchikawa, E.; Mori, Y.; Yanagisawa, T.; Sekine, S.; Yokoyama, S.; Yokoyama, S. Modeling of tRNA-assisted mechanism of Arg activation based on a structure of Arg-tRNA synthetase, tRNA, and an ATP analog (ANP) (2009), FEBS J., 276, 4763-4779.
[Anderson 2009] Anderson, L.L.; Mao, X.; Scott, B.A.; Crowder, C.M. Survival from hypoxia in C. elegans by inactivation of aminoacyl-tRNA synthetases (2009), Science, 323, 630-633.
[Yang 2010] Yang, F.; Xia, X.; Lei, H.Y.; Wang, E.D. Hemin binds to human cytoplasmic arginyl-tRNA synthetase and inhibits its catalytic activity (2010), J. Biol. Chem., 285, 39437-39446.
[Godinic-Mikulcic 2011] Godinic-Mikulcic, V.; Jaric, J.; Hausmann, C.D.; Ibba, M.; Weygand-Durasevic, I. An archaeal tRNA-synthetase complex that enhances aminoacylation under extreme conditions (2011), J. Biol. Chem., 286, 3396-3404.
[Akahoshi 2011] Akahoshi, A.; Suzue, Y.; Kitamatsu, M.; Sisido, M.; Ohtsuki, T. Site-specific incorporation of arginine analogs into proteins using arginyl-tRNA synthetase (2011), Biochem. Biophys. Res. Commun., 414, 625-630.
[Aldinger 2012] Aldinger, C.A.; Leisinger, A.K.; Igloi, G.L. The influence of identity elements on the aminoacylation of tRNAArg by plant and Escherichia coli arginyl-tRNA synthetases (2012), FEBS J., 279, 3622-3638.
[Leisinger 2013] Leisinger, A.K.; Janzen, D.H.; Hallwachs, W.; Igloi, G.L. Amino acid discrimination by the nuclear encoded mitochondrial arginyl-tRNA synthetase of the larva of a bruchid beetle (Caryedes brasiliensis) from northwestern Costa Rica (2013), Insect Biochem. Mol. Biol., 43, 1172-1180.
[Bi 2014] Bi, K.; Zheng, Y.; Gao, F.; Dong, J.; Wang, J.; Wang, Y.; Gong, W. Crystal structure of E. coli arginyl-tRNA synthetase and ligand binding studies revealed key residues in arginine recognition (2014), Protein Cell, 5, 151-159.
[Kim 2014] Kim, H.S.; Cha, S.Y.; Jo, C.H.; Han, A.; Hwang, K.Y. The crystal structure of arginyl-tRNA synthetase from Homo sapiens (2014), FEBS Lett., 588, 2328-2334 .
[Yang 2014] Yang, F.; Ji, Q.Q.; Ruan, L.L.; Ye, Q.; Wang, E.D. The mRNA of human cytoplasmic arginyl-tRNA synthetase recruits prokaryotic ribosomes independently (2014), J. Biol. Chem., 289, 20953-20959 .
[Xu 2015] Xu, H.; Malinin, N.L.; Awasthi, N.; Schwarz, R.E.; Schwarz, M.A. The N terminus of pro-endothelial monocyte-activating polypeptide II (EMAP II) regulates its binding with the C terminus, arginyl-tRNA synthetase, and neurofilament light protein (2015), J. Biol. Chem., 290, 9753-9766 .
[Fu 2014a] Fu, R.; Fan, Y.Z.; Fan, Y.C.; Zhao, H.Y. Expression of arginyl-tRNA synthetase in rats with focal cerebral ischemia (2014), J. Huazhong Univ. Sci. Technol. Med. Sci., 34, 172-175 .
[Shen 2016] Shen, Y.; Zhao, H.Y.; Wang, H.J.; Wang, W.L.; Zhang, L.Z.; Fu, R. Ischemic preconditioning inhibits over-expression of arginyl-tRNA synthetase gene Rars in ischemia-injured neurons (2016), J. Huazhong Univ. Sci. Technol. Med. Sci., 36, 554-557 .
[Fu 2014b] Fu, Y.; Kim, Y.; Jin, K.S.; Kim, H.S.; Kim, J.H.; Wang, D.; Park, M.; Jo, C.H.; Kwon, N.H.; Kim, D.; Kim, M.H.; Jeon, Y.H.; Hwang, K.Y.; Kim, S.; Cho, Y. Structure of the ArgRS-GlnRS-AIMP1 complex and its implications for mammalian translation (2014), Proc. Natl. Acad. Sci. USA, 111, 15084-15089 .
[Jain 2016] Jain, V.; Yogavel, M.; Sharma, A. Dimerization of arginyl-tRNA synthetase by free heme drives its inactivation in Plasmodium falciparum (2016), Structure, 24, 1476-1487 .